CHRM4: innate immunity interactions
Curated in InnateDB. Organism: Homo sapiens.

GPRASP1 interacts with CHRM4 (physical association). pull down, PMID 15452121
SNX1 interacts with CHRM4 (physical association). pull down, PMID 15452121